butyrylcholine
Danio rerio, Comparative Toxicogenomics Database, MeSH C017100

Effects on cell and tissue processes:
- [Chlorpyrifos results in increased negative regulation of hydrolase activity] which results in decreased hydrolysis of butyrylcholine, in Embryo, Nonmammalian (PMID 29605586)
